Altered regulation of DPF3, a member of the SWI/SNF complexes, underlies the 14q24 renal cancer susceptibility locus
Altered regulation of DPF3, a member of the SWI/SNF complexes, underlies the 14q24 renal cancer susceptibility locus. Leandro M. Colli, et al. Am J Hum Genet. 2021 Sep 2;108(9):1590-1610. PMC8456159, F7

Model for the biology underlying the 14q24 RCC susceptibility locusThe risk-associated rs49030674-C allele creates a binding site for HIF1 and acts as an enhancer, while the protective T allele creates a binding site for IRX2/5 and acts as transcriptional repressor. Therefore, the rs4903064-C risk allele is associated with increasing expression of DPF3, which is a member of the BAF SWI/SNF complex. DPF3 overexpression changes chromatin accessibility, leading to changes in gene expression profile, including overexpression of CEMIP and IL-23R. CEMIP is an anti-apoptosis gene and IL-23R is part of the STAT3 pathway. Downstream, the reduction of apoptosis and activation of the STAT3 pathway, a vital step on RCC oncogenesis, increases the probability of developing renal cancer.

Text mining of the figure suggests these Homo sapiens genes: DPF3, BAX, STAT3, CEMIP, IL23R
Text mining of the figure suggests these Mus musculus genes: Dpf3, baf, Bax, Stat3, Cemip, Il23r
